# Propoxyphene hydrochloride (USAN)
KEGG drug D00482
Also called: Dextropropoxyphene hydrochloride; Darvon (TN)

[Properties]
- Formula: C22H29NO2. HCl
- Exact mass: 375.1965
- Mol weight: 375.93

[Efficacy]
- Analgesic, Opioid receptor agonist

[Targets]
- OPRM1

[Pathways of the targets]
- Neuroactive ligand-receptor interaction (hsa04080)

[Interactions]
- Drug interaction

[Class]
- Neuropsychiatric agent
- DG01564  Opioid receptor agonist
- DG01563  mu-Opioid receptor agonist
- Analgesic
- DG01984  Opioid analgesics

[Classification]
- Anatomical Therapeutic Chemical (ATC) classification > N NERVOUS SYSTEM > N02 ANALGESICS > N02A OPIOIDS > N02AC Diphenylpropylamine derivatives > N02AC04 Dextropropoxyphene
- Drug groups > Neuropsychiatric agent > DG01564  Opioid receptor agonist > DG01563  mu-Opioid receptor agonist > DG00818  Dextropropoxyphene
- Drug groups > Analgesic > DG01984  Opioid analgesics > DG00818  Dextropropoxyphene
- Target-based classification of drugs > G Protein-coupled receptors > Rhodopsin family > Opioid > OPRM1

[Comment]
- Diphenylpropylamine derivative
- Propoxyphene is called Dextropropoxyphene in INN.
- ATC code: N02AC04
- Chemical structure group: DG00818
- Product (DG00818): D00482<US>

[Cross-references]
- CAS: 1639-60-7
- PubChem: 7847548
- ChEBI: 8498
- LigandBox: D00482
- J-GLOBAL: J388.905J
